Regulator: HDAC8 (histone deacetylase 8)
Species: Homo sapiens
Database: CollecTRI2
Regulator class: candidate transcription cofactor
Content: signed links from curated resources and from text mining of abstracts (ExTRI2); counts in brackets are statements of an increase or a decrease

Activated targets (28):
- EPHA2 (EPH receptor A2): ExTRI2; PMID 32890629
- ADCY1 (adenylate cyclase 1): ExTRI2; PMID 14701748
- PGM1 (phosphoglucomutase 1): ExTRI2 (2 up, 0 down); PMID 32171858
- FN1 (fibronectin 1): ExTRI2; PMID 30358439
- CXCL8 (C-X-C motif chemokine ligand 8): ExTRI2 (2 up, 0 down); PMID 33938176
- CTNNB1 (catenin beta 1): ExTRI2; PMID 26383163
- RBFOX3 (RNA binding fox-1 homolog 3): ExTRI2; PMID 29499194
- YAP1 (Yes1 associated transcriptional regulator): ExTRI2; PMID 30582912
- LGALS3 (galectin 3): ExTRI2; PMID 32111211
- COL1A1 (collagen type I alpha 1 chain): ExTRI2; PMID 37021220
- ACTA1 (actin alpha 1, skeletal muscle): ExTRI2 (3 up, 0 down); PMID 17610967, 30358439, 37021220
- CD44 (CD44 molecule (IN blood group)): ExTRI2; PMID 36356894
- PLCB1 (phospholipase C beta 1): ExTRI2 (3 up, 0 down); PMID 34064422
- ESRRA (estrogen related receptor alpha): ExTRI2; PMID 26933971, 20484414
- HOXA5 (homeobox A5): ExTRI2; PMID 22391568
- ALDH1A1 (aldehyde dehydrogenase 1 family member A1): ExTRI2; PMID 36356894
- PROM1 (prominin 1): ExTRI2; PMID 36356894
- IL6 (interleukin 6): ExTRI2 (3 up, 0 down); PMID 33938176, 26789595
- GRPR (gastrin releasing peptide receptor): ExTRI2; PMID 37415332
- TGFB1 (transforming growth factor beta 1): ExTRI2; PMID 26789595
- BMI1 (BMI1 proto-oncogene, polycomb ring finger): ExTRI2; PMID 36356894
- NPPB (natriuretic peptide B): ExTRI2; PMID 33959033
- AKT1 (AKT serine/threonine kinase 1): ExTRI2 (4 up, 0 down); PMID 25504627, 34064422, 28509866
- TNF (tumor necrosis factor): ExTRI2; PMID 26789595
- MAPK14 (mitogen-activated protein kinase 14): ExTRI2; PMID 33959033
- KL (klotho): ExTRI2 (2 up, 0 down); PMID 32281211
- NPPA (natriuretic peptide A): ExTRI2; PMID 33959033
- BMP7 (bone morphogenetic protein 7): ExTRI2 (2 up, 0 down); PMID 32281211

Repressed targets (57):
- ABCB1 (ATP binding cassette subfamily B member 1): ExTRI2 (2 up, 1 down); PMID 28223126
- BAK1 (BCL2 antagonist/killer 1): ExTRI2; PMID 24077923
- BAX (BCL2 associated X, apoptosis regulator): ExTRI2; PMID 24077923
- BBC3 (BCL2 binding component 3): ExTRI2; PMID 29084772
- BCL2 (BCL2 apoptosis regulator): ExTRI2; PMID 24973453
- BGLAP (bone gamma-carboxyglutamate protein): ExTRI2; PMID 25019367
- BMF (Bcl2 modifying factor): ExTRI2 (1 up, 4 down); PMID 25321483, 26412386
- BNIP3 (BCL2 interacting protein 3): ExTRI2; PMID 24973453
- CASP3 (caspase 3): ExTRI2; PMID 26412386
- CASP6 (caspase 6): ExTRI2; PMID 26412386
- CD163 (CD163 molecule): ExTRI2 (2 up, 1 down); PMID 32433749
- CD274 (CD274 molecule): ExTRI2 (1 up, 3 down); PMID 29174371
- CDH2 (cadherin 2): ExTRI2; PMID 26431101
- CDKN2A (cyclin dependent kinase inhibitor 2A): ExTRI2 (0 up, 2 down); PMID 35117488
- CREB1 (cAMP responsive element binding protein 1): ExTRI2; PMID 19070599
- CYP2C9 (cytochrome P450 family 2 subfamily C member 9): ExTRI2; PMID 33515198
- DNM1L (dynamin 1L): ExTRI2 (0 up, 2 down); PMID 30054507
- EIF2AK2 (eukaryotic translation initiation factor 2 alpha kinase 2): ExTRI2; PMID 26725122
- EP300 (EP300 lysine acetyltransferase): ExTRI2; PMID 38030596
- FOXA1 (forkhead box A1): ExTRI2; PMID 26431101
- GABARAPL1 (GABA type A receptor associated protein like 1): ExTRI2; PMID 22733735
- GSK3B (glycogen synthase kinase 3 beta): ExTRI2 (1 up, 1 down); PMID 25504627, 32499521
- HK2 (hexokinase 2): ExTRI2; PMID 34847376
- IFNB1 (interferon beta 1): ExTRI2 (1 up, 5 down); PMID 36085336, 16581785, 27267461, 31862129
- IL1B (interleukin 1 beta): ExTRI2 (1 up, 4 down); PMID 26912657, 27794103, 26789595
- IRF1 (interferon regulatory factor 1): ExTRI2 (0 up, 2 down); PMID 36035205
- KDM6B (lysine demethylase 6B): ExTRI2; PMID 28509866
- KLF2 (KLF transcription factor 2): ExTRI2; PMID 32733053
- LHX1 (LIM homeobox 1): ExTRI2; PMID 23719282, 19605684
- MGMT (O-6-methylguanine-DNA methyltransferase): ExTRI2 (2 up, 1 down); PMID 31798765, 34072831
- NFKBIA (NFKB inhibitor alpha): ExTRI2; PMID 35126818
- NOTCH1 (notch receptor 1): ExTRI2; PMID 26625202
- NPR1 (natriuretic peptide receptor 1): ExTRI2; PMID 24451378
- OTX2 (orthodenticle homeobox 2): ExTRI2; PMID 23719282, 19605684
- PKM (pyruvate kinase M1/2): ExTRI2; PMID 33279948
- PMAIP1 (phorbol-12-myristate-13-acetate-induced protein 1): ExTRI2; PMID 29084772
- PPARG (peroxisome proliferator activated receptor gamma): ExTRI2; PMID 30358439
- PTEN (phosphatase and tensin homolog): ExTRI2 (0 up, 3 down); PMID 28509866
- PTGS2 (prostaglandin-endoperoxide synthase 2): ExTRI2; PMID 16816106
- RB1 (RB transcriptional corepressor 1): ExTRI2; PMID 27283490
- RELA (RELA proto-oncogene, NF-kB subunit): ExTRI2 (2 up, 1 down); PMID 33938176, 35126818
- RUNX2 (RUNX family transcription factor 2): ExTRI2 (0 up, 2 down); PMID 25019367
- SIRT7 (sirtuin 7): ExTRI2 (0 up, 3 down); PMID 31970414
- SMG5 (SMG5 nonsense mediated mRNA decay factor): ExTRI2; PMID 16809764
- SNAI1 (snail family transcriptional repressor 1): ExTRI2 (1 up, 1 down); PMID 37021220, 32281211
- SOCS1 (suppressor of cytokine signaling 1): ExTRI2 (1 up, 5 down); PMID 23430957, 23111066, 27847203
- SOCS3 (suppressor of cytokine signaling 3): ExTRI2 (1 up, 4 down); PMID 23430957, 23111066
- SP7 (Sp7 transcription factor): ExTRI2; PMID 25019367
- SPP1 (secreted phosphoprotein 1): ExTRI2; PMID 25019367
- STX1A (syntaxin 1A): ExTRI2 (2 up, 2 down); PMID 28559304, 26391271
- SUCNR1 (succinate receptor 1): ExTRI2 (1 up, 1 down); PMID 36035205
- TGFB3 (transforming growth factor beta 3): ExTRI2; PMID 34740750
- TIPRL (TOR signaling pathway regulator): ExTRI2 (1 up, 2 down); PMID 28232663
- TMPRSS11E (transmembrane serine protease 11E): ExTRI2 (1 up, 2 down); PMID 34064422
- TP53 (tumor protein p53): ExTRI2 (5 up, 6 down); PMID 22391568, 26876786, 24352918, 24077923, 29084772, 32315388, 17920554
- VIM (vimentin): ExTRI2; PMID 26431101
- WNK4 (WNK lysine deficient protein kinase 4): ExTRI2; PMID 25520008

Targets with no sign in the literature, given a positive sign by the database's default rules (24):
- ID2 (inhibitor of DNA binding 2): ExTRI2; PMID 31730902
- CDH1 (cadherin 1): ExTRI2; PMID 27420561
- HSPA4 (heat shock protein family A (Hsp70) member 4): ExTRI2; PMID 11128026
- SMO (smoothened, frizzled class receptor): ExTRI2; PMID 36113181
- MIR134 (microRNA 134): ExTRI2; PMID 26812476
- OTC (ornithine transcarbamylase): ExTRI2; PMID 37260741
- PRDX6 (peroxiredoxin 6): ExTRI2; PMID 26200462
- MIR1238 (microRNA 1238): ExTRI2; PMID 26812476
- ID3 (inhibitor of DNA binding 3): ExTRI2; PMID 26926079
- UCP1 (uncoupling protein 1): ExTRI2; PMID 30126161
- PGAM1 (phosphoglycerate mutase 1): ExTRI2; PMID 26200462
- PARK7 (Parkinsonism associated deglycase): ExTRI2; PMID 26200462
- ALK (ALK receptor tyrosine kinase): ExTRI2; PMID 29515255
- HDAC9 (histone deacetylase 9): ExTRI2; PMID 26806311
- HMGB1 (high mobility group box 1): ExTRI2; PMID 26200462
- PRODH (proline dehydrogenase 1): ExTRI2; PMID 37260741
- MIR146B (microRNA 146b): ExTRI2; PMID 26812476
- OAT (ornithine aminotransferase): ExTRI2; PMID 37260741
- ARG1 (arginase 1): ExTRI2; PMID 37260741
- ARID1A (AT-rich interaction domain 1A): ExTRI2; PMID 25089360, 26933971
- HLA-DPB1 (major histocompatibility complex, class II, DP beta 1): ExTRI2; PMID 17428256
- HLA-DRB1 (major histocompatibility complex, class II, DR beta 1): ExTRI2; PMID 17428256
- PRODH2 (proline dehydrogenase 2): ExTRI2; PMID 37260741
- SMC3 (structural maintenance of chromosomes 3): ExTRI2; PMID 26933971, 30620721
